Ortholog: inhibitor of growth protein 5
KEGG ortholog K11345
Symbol: ING5

Functional classification:
* KEGG Orthology (KO) > Brite Hierarchies > Protein families: genetic information processing > Chromosome and associated proteins
* Chromosome and associated proteins > Eukaryotic type > Histone modification proteins > HAT complexes > HBO1 complex
* Chromosome and associated proteins > Eukaryotic type > Histone modification proteins > HAT complexes > MOZ/MORF complex

Genes in model organisms:
* Homo sapiens (human): ING5
* Mus musculus (house mouse): Ing5
* Drosophila melanogaster (fruit fly): Ing5
* Rattus norvegicus (rat): Ing5
* Danio rerio (zebrafish): ing5a

Cross-references:
* GO: 0035064

References:
* Doyon Y et al. ING tumor suppressor proteins are critical regulators of chromatin acetylation required for genome expression and perpetuation. Mol Cell 21:51-64 (2006) doi:10.1016/j.molcel.2005.12.007
